A KEGG ortholog group

Reactions catalysed:
- UTP + D-Glucose 1-phosphate <=> Diphosphate + UDP-glucose (R00289)

Pathways:
- Pentose and glucuronate interconversions (map00040)
- Galactose metabolism (map00052)
- Starch and sucrose metabolism (map00500)
- Amino sugar and nucleotide sugar metabolism (map00520)
- O-Antigen nucleotide sugar biosynthesis (map00541)
- Glycerolipid metabolism (map00561)
- Sulfoquinovose metabolism (map00566)
- Metabolic pathways (map01100)
- Biosynthesis of secondary metabolites (map01110)
- Microbial metabolism in diverse environments (map01120)
- Biosynthesis of nucleotide sugars (map01250)

Modules:
- UDP-Glc biosynthesis, Glc => UDP-Glc (M00549)
- Sulfoquinovosyldiacylglycerol (SQDG) biosynthesis, glucose-1P => SQDG (M01048)

Functional classification:
- Enzymes > 2. Transferases > 2.7  Transferring phosphorus-containing groups > 2.7.7  Nucleotidyltransferases > 2.7.7.9  this ortholog

This ortholog is UTP---glucose-1-phosphate uridylyltransferase.
KEGG ortholog K28660
Symbol: cugP
EC: 2.7.7.9

Genes in model organisms:
- Synechocystis sp. PCC 6803: sll1558

Cross-references:
- COG: COG1208 COG1053
- GO: 0003983

References:
- Maeda K et al. CugP is a novel ubiquitous non-GalU-type bacterial UDP-glucose pyrophosphorylase found in cyanobacteria. J Bacteriol 196:2348-54 (2014) doi:10.1128/JB.01591-14
